RHEA:47440: (3S)-hydroxy-(7Z-hexadecenoyl)-CoA + NAD(+) = 3-oxo-(7Z-hexadecenoyl)-CoA + NADH + H(+)

Left side:
- (3S)-hydroxy-(7Z-hexadecenoyl)-CoA [(3S,7Z)-3-hydroxyhexadecenoyl-CoA(4−)]: CHEBI:87718; formula C37H60N7O18P3S, charge -4; SMILES CCCCCCCC/C=C\CCC[C@H](O)CC(=O)SCCNC(=O)CCNC(=O)[C@H](O)C(C)(C)COP(=O)([O-])OP(=O)([O-])OC[C@H]1O[C@@H](n2cnc3c(N)ncnc32)[C@H](O)[C@@H]1OP(=O)([O-])[O-]
- NAD(+) [NAD(1−)]: CHEBI:57540; formula C21H26N7O14P2, charge -1; SMILES NC(=O)c1ccc[n+]([C@@H]2O[C@H](COP(=O)([O-])OP(=O)([O-])OC[C@H]3O[C@@H](n4cnc5c(N)ncnc54)[C@H](O)[C@@H]3O)[C@@H](O)[C@H]2O)c1
Right side:
- 3-oxo-(7Z-hexadecenoyl)-CoA [(7Z)-3-oxohexadecenoyl-CoA(4−)]: CHEBI:87719; formula C37H58N7O18P3S, charge -4; SMILES CCCCCCCC/C=C\CCCC(=O)CC(=O)SCCNC(=O)CCNC(=O)[C@H](O)C(C)(C)COP(=O)([O-])OP(=O)([O-])OC[C@H]1O[C@@H](n2cnc3c(N)ncnc32)[C@H](O)[C@@H]1OP(=O)([O-])[O-]
- NADH [NADH(2−)]: CHEBI:57945; formula C21H27N7O14P2, charge -2; SMILES NC(=O)C1=CN([C@@H]2O[C@H](COP(=O)([O-])OP(=O)([O-])OC[C@H]3O[C@@H](n4cnc5c(N)ncnc54)[C@H](O)[C@@H]3O)[C@@H](O)[C@H]2O)C=CC1
- H(+) [hydron]: CHEBI:15378; formula H, charge 1; SMILES [H+]
Reaction SMILES (left to right): CCCCCCCC/C=C\CCC[C@H](O)CC(=O)SCCNC(=O)CCNC(=O)[C@H](O)C(C)(C)COP(=O)([O-])OP(=O)([O-])OC[C@H]1O[C@@H](N2C=NC3=C2N=CN=C3N)[C@H](O)[C@@H]1OP(=O)([O-])[O-].NC(=O)C1=CC=C[N+]([C@@H]2O[C@H](COP(=O)([O-])OP(=O)([O-])OC[C@H]3O[C@@H](N4C=NC5=C4N=CN=C5N)[C@H](O)[C@@H]3O)[C@@H](O)[C@H]2O)=C1>>CCCCCCCC/C=C\CCCC(=O)CC(=O)SCCNC(=O)CCNC(=O)[C@H](O)C(C)(C)COP(=O)([O-])OP(=O)([O-])OC[C@H]1O[C@@H](N2C=NC3=C2N=CN=C3N)[C@H](O)[C@@H]1OP(=O)([O-])[O-].NC(=O)C1=CN([C@@H]2O[C@H](COP(=O)([O-])OP(=O)([O-])OC[C@H]3O[C@@H](N4C=NC5=C4N=CN=C5N)[C@H](O)[C@@H]3O)[C@@H](O)[C@H]2O)C=CC1.[H+]
Status: approved, chemically balanced.
Gene Ontology function: GO:0016509 long-chain (3S)-3-hydroxyacyl-CoA dehydrogenase (NAD+) activity
Specific form of: a long-chain (3S)-3-hydroxy fatty acyl-CoA + NAD(+) = a long-chain 3-oxo-fatty acyl-CoA + NADH + H(+) (RHEA:52656)

Enzymes curated in Swiss-Prot (4 proteins, 4 organisms):
- Homo sapiens (Human): HADHA, Trifunctional enzyme subunit alpha, mitochondrial (P40939; physiological direction left-to-right; curator inference; PMID:1550553, PMID:38372965, PMID:8163672, PMID:8651282)
- Mus musculus (Mouse): Hadha, Trifunctional enzyme subunit alpha, mitochondrial (Q8BMS1; physiological direction left-to-right; by similarity)
- Rattus norvegicus (Rat): Hadha, Trifunctional enzyme subunit alpha, mitochondrial (Q64428; physiological direction left-to-right; by similarity)
- Sus scrofa (Pig): HADHA, Trifunctional enzyme subunit alpha, mitochondrial (Q29554; physiological direction left-to-right; by similarity)
